PGC2 (cpd03544) in ModelSEED biochemistry

formula C20H29O4, charge -1, mass 333.0; SMILES CCCCC[C@H](O)/C=C/C1=CCC(=O)[C@@H]1C/C=C\CCCC(=O)[O-]; InChIKey CMBOTAQMTNMTBD-KLASNZEFSA-M

Synonyms: (5Z,13E,15S)-15-hydroxy-9-oxoprosta-5,11,13-trien-1-oate; Prostaglandin C2; prostaglandin C2

KEGG C05955; MetaCyc CPD-24163; ChEBI 133392

Formed in:
- PGA2 => PGC2 (rxn03428)
Consumed in:
- PGC2 => PGB2 (rxn03429)